COL15A1: innate immunity interactions
Curated in InnateDB. Organism: Homo sapiens.

COL15A1 interacts with ELAVL1 (physical association; COL15A1 rna). anti bait coimmunoprecipitation, epithelial cell, cervical cancer cell line, PMID 19322201